Type: protein
Organism: Homo sapiens

Curated causal relations that act on it:
1. PAK5 (Serine/threonine-protein kinase PAK 5) destabilizes [this protein] by phosphorylation at Ser119 (VKRRSRRsQVGFQQV).
  Evidence (PMID 31219614; Homo sapiens, breast cancer cell): We show that PAK5 interacts with and phosphorylates [this protein] at serine 119.   PAK5 decreases [this protein] abundance via the ubiquitin-proteasome pathway.

Regulated entity: DNPEP
Identifier: Q9ULA0
Protein name: Aspartyl aminopeptidase